# Polyphosphate kinase (gene PPK, UniProt Q4L8X9, HMDBP14034); also called ATP-polyphosphate phosphotransferase, Polyphosphoric acid kinase

Organism: Staphylococcus haemolyticus JCSC1435
EC: 2.7.4.1
Specific function: Catalyzes the reversible transfer of the terminal phosphate of ATP to form a long-chain polyphosphate (polyP).
Domains: PP_kinase (PF02503), PP_kinase_C (PF13090), PP_kinase_C_1 (PF17941), PP_kinase_N (PF13089)

## Pathways
Oxidative phosphorylation (map00190); RNA degradation (map03018)

## Associated metabolites
Phosphohistidine

## Gene Ontology
Biological process: polyphosphate biosynthetic process
Cellular component: polyphosphate kinase complex
Molecular function: metal ion binding; ATP binding; polyphosphate kinase activity

## References
PMID 16237012